Ncapd2 (MGI:MGI:1915548)
Organism: Mus musculus
Type: Gene Ontology causal activity model

Other statements:
- Ncapd2 (located in condensed chromosome (part of early embryonic cell (metazoa); part of 1-cell stage embryo)) [PMID 12082153]
- Ncapd2 (located in condensed chromosome (part of oocyte; part of germ cell of ovary)) [PMID 12082153]
- Ncapd2 (located in condensed chromosome) [GO_REF:0000008]
- Ncapd2 (located in pronucleus) [PMID 12082153]
- Ncapd2 (part of condensin complex (part of oocyte)) [PMID 21795393]